A KEGG reference pathway (all organisms) (part 1 of 2)

## Reaction sequence 1
1. Reaction R06469: (S)-2,3-Epoxysqualene <=> beta-Amyrin [EC 5.4.99.39]. Catalysed by beta-amyrin synthase (LUP4, K15813). Genes: Arabidopsis BAS.
2. beta-Amyrin => Oleanolic acid. Reaction R10924: beta-Amyrin + 3 Oxygen + 3 [Reduced NADPH---hemoprotein reductase] <=> Oleanolic acid + 3 [Oxidized NADPH---hemoprotein reductase] + 4 H2O [EC 1.14.14.126, 1.14.13.201]. Catalysed by beta-amyrin 28-monooxygenase (CYP716A, K20667). Genes: Arabidopsis CYP716A1, AT5G36130, CYP716A2.
3. Reaction R13149: Oleanolic acid <=> Echinocystic acid. Catalysed by oleanolic acid C16alpha-oxidase (CYP716A297, K26481).
4. Reaction R13150: Echinocystic acid <=> Quillaic acid. Catalysed by echinocystic acid C23-oxidase (CYP714E52, K26482).
5. Reaction R13151: Quillaic acid <=> Quillaic acid 3-O-beta-D-glucuronide. Catalysed by quillaic acid 3-O-glucuronosyltransferase (CSLM, K26483).
6. Quillaic acid 3-O-beta-D-glucuronide => Quillaic acid 3-O-beta-D-galactosyl-1,2-beta-D-glucuronide. Reaction R13152: Quillaic acid 3-O-beta-D-glucuronide + UDP-alpha-D-galactose <=> Quillaic acid 3-O-beta-D-galactosyl-1,2-beta-D-glucuronide + UDP [EC 2.4.1.-]. Catalysed by quillaic acid 3-O-GlcA beta-1,2-galactosyltransferase (UGT73CU3, K26484).
7. Quillaic acid 3-O-beta-D-galactosyl-1,2-beta-D-glucuronide => Quillaic acid 3-O-beta-D-xylosyl-1,3-(beta-D-galactosyl-1,2)-beta-D-glucuronide. Reaction R13153: Quillaic acid 3-O-beta-D-galactosyl-1,2-beta-D-glucuronide + UDP-D-xylose <=> Quillaic acid 3-O-beta-D-xylosyl-1,3-(beta-D-galactosyl-1,2)-beta-D-glucuronide + UDP [EC 2.4.2.-]. Catalysed by quillaic acid 3-O-Gal-1,2-GlcA beta-1,3-xylosyltransferase (UGT73CX1, K26485).
8. Reaction R13155: Quillaic acid 3-O-beta-D-xylosyl-1,3-(beta-D-galactosyl-1,2)-beta-D-glucuronide <=> Quillaic acid 3-O-beta-D-xylosyl-1,3-(beta-D-galactosyl-1,2)-beta-D-glucuronide-28-O-beta-D-fucoside. Catalysed by quillaic acid 3-O-Xyl/L-Rha-1,3-(Gal-1,2)-GlcA 28-O-glycosyltransferase (UGT74BX1, K26487); 4-keto-6-deoxyglucose 4-dehydrogenase (FucSyn, K26488).
9. Quillaic acid 3-O-beta-D-xylosyl-1,3-(beta-D-galactosyl-1,2)-beta-D-glucuronide-28-O-beta-D-fucoside => Quillaic acid 3-O-beta-D-xylosyl-1,3-(beta-D-galactosyl-1,2)-beta-D-glucuronide-28-O-alpha-L-rhamnosyl-1,2-beta-D-fucoside. Reaction R13157: Quillaic acid 3-O-beta-D-xylosyl-1,3-(beta-D-galactosyl-1,2)-beta-D-glucuronide-28-O-beta-D-fucoside + UDP-L-rhamnose <=> Quillaic acid 3-O-beta-D-xylosyl-1,3-(beta-D-galactosyl-1,2)-beta-D-glucuronide-28-O-alpha-L-rhamnosyl-1,2-beta-D-fucoside + UDP [EC 2.4.1.-]. Catalysed by quillaic acid 3-O-Xyl/L-Rha-1,3-(Gal-1,2)-GlcA-28-O-Fuc alpha-1,2-rhamnosyltransferase (UGT91AR1, K26489).
10. Quillaic acid 3-O-beta-D-xylosyl-1,3-(beta-D-galactosyl-1,2)-beta-D-glucuronide-28-O-alpha-L-rhamnosyl-1,2-beta-D-fucoside => Quillaic acid 3-O-beta-D-xylosyl-1,3-(beta-D-galactosyl-1,2)-beta-D-glucuronide-28-O-beta-D-xylosyl-1,4-alpha-L-rhamnosyl-1,2-beta-D-fucoside. Reaction R13159: Quillaic acid 3-O-beta-D-xylosyl-1,3-(beta-D-galactosyl-1,2)-beta-D-glucuronide-28-O-alpha-L-rhamnosyl-1,2-beta-D-fucoside + UDP-D-xylose <=> Quillaic acid 3-O-beta-D-xylosyl-1,3-(beta-D-galactosyl-1,2)-beta-D-glucuronide-28-O-beta-D-xylosyl-1,4-alpha-L-rhamnosyl-1,2-beta-D-fucoside + UDP [EC 2.4.2.-]. Catalysed by quillaic acid 3-O-Xyl/L-Rha-1,3-(Gal-1,2)-GlcA-28-O-L-Rha-1,2-Fuc beta-1,4-xylosyltransferase (UGT91AQ1, K26490).
11. Quillaic acid 3-O-beta-D-xylosyl-1,3-(beta-D-galactosyl-1,2)-beta-D-glucuronide-28-O-beta-D-xylosyl-1,4-alpha-L-rhamnosyl-1,2-beta-D-fucoside => Quillaic acid 3-O-beta-D-xylosyl-1,3-(beta-D-galactosyl-1,2)-beta-D-glucuronide-28-O-beta-D-apiosyl-1,3-beta-D-xylosyl-1,4-alpha-L-rhamnosyl-1,2-beta-D-fucoside. Reaction R13162: Quillaic acid 3-O-beta-D-xylosyl-1,3-(beta-D-galactosyl-1,2)-beta-D-glucuronide-28-O-beta-D-xylosyl-1,4-alpha-L-rhamnosyl-1,2-beta-D-fucoside + UDP-apiose <=> Quillaic acid 3-O-beta-D-xylosyl-1,3-(beta-D-galactosyl-1,2)-beta-D-glucuronide-28-O-beta-D-apiosyl-1,3-beta-D-xylosyl-1,4-alpha-L-rhamnosyl-1,2-beta-D-fucoside + UDP [EC 2.4.2.-]. Catalysed by quillaic acid 3-O-Xyl/L-Rha-1,3-(Gal-1,2)-GlcA-28-O-Xyl-1,4-L-Rha-1,2-Fuc beta-1,3-apiosyltransferase (UGT73CY2, K26491).
12. Reaction R13165: Quillaic acid 3-O-beta-D-xylosyl-1,3-(beta-D-galactosyl-1,2)-beta-D-glucuronide-28-O-beta-D-apiosyl-1,3-beta-D-xylosyl-1,4-alpha-L-rhamnosyl-1,2-beta-D-fucoside <=> Quillaic acid 3-O-beta-D-xylosyl-1,3-(beta-D-galactosyl-1,2)-beta-D-glucuronide 28-O-beta-D-apiosyl-1,3-beta-D-xylosyl-1,4-(beta-D-glucosyl-1,3)-alpha-L-rhamnosyl-1,2-(alpha-L-rhamnosyl-1,3)-4-O-acetyl-beta-D-fucoside. Catalysed by O-acetyltransferase (ACT1, K26493); alpha-1,3-rhamnosyltransferase (UGT73B44, K26494); beta-1,3-glucosyltransferase (UGT91AP1, K26495).

## Reaction sequence 2
1. Reaction R12126: Coniferyl alcohol <=> (+)-Pinoresinol.
2. (+)-Pinoresinol => Lariciresinol. Reaction R10225: Lariciresinol + NADP+ <=> (+)-Pinoresinol + NADPH + H+ [EC 1.23.1.1]. Catalysed by pinoresinol/lariciresinol reductase (PLR, K21568). Genes: Arabidopsis PRR1, PRR2.
3. Lariciresinol => Secoisolariciresinol. Reaction R10226: Secoisolariciresinol + NADP+ <=> Lariciresinol + NADPH + H+ [EC 1.23.1.2]. Catalysed by pinoresinol/lariciresinol reductase (PLR, K21568). Genes: Arabidopsis PRR1, PRR2.
4. Secoisolariciresinol => Matairesinol. Reaction R10129: Secoisolariciresinol + 2 NAD+ <=> Matairesinol + 2 NADH + 2 H+ [EC 1.1.1.331]. Catalysed by secoisolariciresinol dehydrogenase (SDH, K19650).
5. Matairesinol => Pluviatolide. Reaction R11222: Matairesinol + [Reduced NADPH---hemoprotein reductase] + Oxygen <=> Pluviatolide + [Oxidized NADPH---hemoprotein reductase] + 2 H2O [EC 1.14.19.72]. Catalysed by (-)-pluviatolide synthase (CYP719A23_24, K21207).
6. Pluviatolide => Bursehernin. Reaction R11230: S-Adenosyl-L-methionine + Pluviatolide <=> S-Adenosyl-L-homocysteine + Bursehernin [EC 2.1.1.323]. Catalysed by (-)-pluviatolide 4-O-methyltransferase (OMT3, K21203).
7. Bursehernin => (-)-5'-Demethylyatein. Reaction R11211: Bursehernin + [Reduced NADPH---hemoprotein reductase] + Oxygen <=> (-)-5'-Demethylyatein + [Oxidized NADPH---hemoprotein reductase] + H2O [EC 1.14.14.131, 1.14.13.213]. Catalysed by bursehernin 5'-monooxygenase (CYP71CU1, K21205).
8. (-)-5'-Demethylyatein => Casimiroedine. Reaction R11545: S-Adenosyl-L-methionine + (-)-5'-Demethylyatein <=> S-Adenosyl-L-homocysteine + Dihydroanhydropodorhizol [EC 2.1.1.330]. Catalysed by 5'-demethylyatein 5'-O-methyltransferase (OMT1, K21204).
9. Casimiroedine => Deoxypodophyllotoxin. Reaction R11210: Dihydroanhydropodorhizol + 2-Oxoglutarate + Oxygen <=> Deoxypodophyllotoxin + Succinate + CO2 + H2O [EC 1.14.20.8]. Catalysed by (-)-deoxypodophyllotoxin synthase (K21202).
10. Reaction R12127: Deoxypodophyllotoxin <=> Podophyllotoxin.

## Reaction sequence 3
1. Indoleglycerol phosphate => Indole. Reaction R02340: Indoleglycerol phosphate <=> Indole + D-Glyceraldehyde 3-phosphate [EC 4.1.2.8, 4.2.1.20]. Catalysed by indole-3-glycerol-phosphate lyase (BX1, IGL, K13222).
2. Indole => Indolin-2-one. Reaction R07403: Indole + [Reduced NADPH---hemoprotein reductase] + Oxygen <=> Indolin-2-one + [Oxidized NADPH---hemoprotein reductase] + H2O [EC 1.14.14.153]. Catalysed by indole-2-monooxygenase (BX2, CYP71C4, K13223).
3. Indolin-2-one => 3-Hydroxyindolin-2-one. Reaction R07421: Indolin-2-one + [Reduced NADPH---hemoprotein reductase] + Oxygen <=> 3-Hydroxyindolin-2-one + [Oxidized NADPH---hemoprotein reductase] + H2O [EC 1.14.14.157]. Catalysed by indolin-2-one monooxygenase (BX3, CYP71C2, K13224).
4. 3-Hydroxyindolin-2-one => HBOA. Reaction R07422: 3-Hydroxyindolin-2-one + [Reduced NADPH---hemoprotein reductase] + Oxygen <=> HBOA + [Oxidized NADPH---hemoprotein reductase] + H2O [EC 1.14.14.109]. Catalysed by 3-hydroxyindolin-2-one monooxygenase (BX4, CYP71C1, K13225).
5. HBOA => DIBOA. Reaction R07423: HBOA + [Reduced NADPH---hemoprotein reductase] + Oxygen <=> DIBOA + [Oxidized NADPH---hemoprotein reductase] + H2O [EC 1.14.14.110]. Catalysed by 2-hydroxy-1,4-benzoxazin-3-one monooxygenase (BX5, CYP71C3, K13226).
6. DIBOA => DIBOA-glucoside. Reaction R07426: UDP-glucose + DIBOA <=> UDP + DIBOA-glucoside [EC 2.4.1.202]. Catalysed by UDP-glucosyltransferase BX8/BX9 (BX8_9, K13227).
7. DIBOA-glucoside => TRIBOA-glucoside. Reaction R08972: DIBOA-glucoside + 2-Oxoglutarate + Oxygen <=> TRIBOA-glucoside + Succinate + CO2 [EC 1.14.11.59]. Catalysed by 2,4-dihydroxy-1,4-benzoxazin-3-one-glucoside dioxygenase (BX6, K13229).
8. TRIBOA-glucoside => DIMBOA-glucoside. Reaction R08973: S-Adenosyl-L-methionine + TRIBOA-glucoside <=> S-Adenosyl-L-homocysteine + DIMBOA-glucoside [EC 2.1.1.241]. Catalysed by 2,4,7-trihydroxy-1,4-benzoxazin-3-one-glucoside 7-O-methyltransferase (BX7, K13230).

## Reaction sequence 4
1. L-Methionine => S-Adenosyl-L-methionine. Reaction R00177: Orthophosphate + Diphosphate + S-Adenosyl-L-methionine <=> ATP + L-Methionine + H2O [EC 2.5.1.6]. Catalysed by S-adenosylmethionine synthetase (metK, MAT, K00789). Genes: human MAT2B, MAT1A, MAT2A; budding yeast SAM2, SAM1; Arabidopsis SAM1, MAT3, MTO3, SAM-2; E. coli metK.
2. S-Adenosyl-L-methionine => Nicotianamine. Reaction R00075: 3 S-Adenosyl-L-methionine <=> 3 5'-Methylthioadenosine + Nicotianamine [EC 2.5.1.43]. Catalysed by nicotianamine synthase (NAS, K05953). Genes: Arabidopsis NAS3, NAS4, NAS1, NAS2.
3. Nicotianamine => 3''-Deamino-3''-oxonicotianamine. Reaction R07277: Nicotianamine + 2-Oxoglutarate <=> 3''-Deamino-3''-oxonicotianamine + L-Glutamate [EC 2.6.1.80]. Catalysed by nicotianamine aminotransferase (NAAT, K14271).
4. 3''-Deamino-3''-oxonicotianamine => 2'-Deoxymugineic acid. Reaction R07141: 2'-Deoxymugineic acid + NAD+ <=> 3''-Deamino-3''-oxonicotianamine + NADH + H+ [EC 1.1.1.285]. Catalysed by 3''-deamino-3''-oxonicotianamine reductase (DMAS1, K22374). Genes: Arabidopsis AT1G59950, AT1G59960. Alternatively: Reaction R07142: 2'-Deoxymugineic acid + NADP+ <=> 3''-Deamino-3''-oxonicotianamine + NADPH + H+ [EC 1.1.1.285]. Catalysed by 3''-deamino-3''-oxonicotianamine reductase (DMAS1, K22374). Genes: Arabidopsis AT1G59950, AT1G59960.
5. 2'-Deoxymugineic acid => Mugineic acid. Reaction R07185: 2'-Deoxymugineic acid + 2-Oxoglutarate + Oxygen <=> Mugineic acid + Succinate + CO2 [EC 1.14.11.24]. Catalysed by 2'-deoxymugineic-acid 2'-dioxygenase / mugineic-acid 3-dioxygenase (IDS3_2, K18054).
6. Mugineic acid => 3-Epihydroxymugineic acid. Reaction R07186: Mugineic acid + 2-Oxoglutarate + Oxygen <=> 3-Epihydroxymugineic acid + Succinate + CO2 [EC 1.14.11.25]. Catalysed by 2'-deoxymugineic-acid 2'-dioxygenase / mugineic-acid 3-dioxygenase (IDS3_2, K18054).
7. From the product of step 4: 2'-Deoxymugineic acid => 3-Epihydroxy-2'-deoxymugineic acid. Reaction R07187: 2'-Deoxymugineic acid + 2-Oxoglutarate + Oxygen <=> 3-Epihydroxy-2'-deoxymugineic acid + Succinate + CO2 [EC 1.14.11.25]. Catalysed by 2'-deoxymugineic-acid 2'-dioxygenase / mugineic-acid 3-dioxygenase (IDS3_2, K18054).
8. 3-Epihydroxy-2'-deoxymugineic acid => 3-Epihydroxymugineic acid. Reaction R12826: 3-Epihydroxy-2'-deoxymugineic acid + 2-Oxoglutarate + Oxygen <=> 3-Epihydroxymugineic acid + Succinate + CO2 [EC 1.14.11.24]. Catalysed by 2'-deoxymugineic-acid 2'-dioxygenase / mugineic-acid 3-dioxygenase (IDS3_2, K18054).

## Reaction sequence 5
1. Malonyl-CoA => 3,5,7-Trioxododecanoyl-CoA. Reaction R10171: 3 Malonyl-CoA + Hexanoyl-CoA <=> 3 CoA + 3,5,7-Trioxododecanoyl-CoA + 3 CO2 [EC 2.3.1.206]. Catalysed by 3,5,7-trioxododecanoyl-CoA synthase (OLS, K20503).
2. 3,5,7-Trioxododecanoyl-CoA => 2,4-Dihydroxy-6-pentylbenzoate. Reaction R10278: 3,5,7-Trioxododecanoyl-CoA <=> CoA + 2,4-Dihydroxy-6-pentylbenzoate [EC 4.4.1.26]. Catalysed by olivetolic acid cyclase (OAC, K20508).
3. 2,4-Dihydroxy-6-pentylbenzoate => Cannabigerolate. Reaction R10176: Geranyl diphosphate + 2,4-Dihydroxy-6-pentylbenzoate <=> Diphosphate + Cannabigerolate [EC 2.5.1.102]. Catalysed by geranyl-pyrophosphate---olivetolic acid geranyltransferase (PT4, K27602).
4. Cannabigerolate => Cannabidiolic acid. Reaction R10160: Cannabigerolate + Oxygen <=> Cannabidiolic acid + Hydrogen peroxide [EC 1.21.3.8]. Catalysed by cannabidiolic acid synthase (CBDAS, K20502).
5. Cannabidiolic acid => Cannabidiol. Reaction R12103: Cannabidiolic acid <=> Cannabidiol + CO2. Non-enzymatic.
6. From the product of step 3: Cannabigerolate => Delta9-Tetrahydrocannabinolate. Reaction R12101: Cannabigerolate + Oxygen <=> Delta9-Tetrahydrocannabinolate + Hydrogen peroxide [EC 1.21.3.7]. Catalysed by tetrahydrocannabinolic acid synthase (THCAS, K20501).
7. Delta9-Tetrahydrocannabinolate => Dronabinol. Reaction R12102: Delta9-Tetrahydrocannabinolate <=> Dronabinol + CO2. Non-enzymatic.

## Reaction sequence 6
1. Crocetin => beta-D-Glucosyl crocetin. Reaction R09757: UDP-glucose + Crocetin <=> UDP + beta-D-Glucosyl crocetin [EC 2.4.1.271]. Catalysed by crocetin glucosyltransferase (UGT75L6, UGTCs2, K21371).
2. beta-D-Glucosyl crocetin => beta-D-Gentiobiosyl crocetin. Reaction R10988: UDP-glucose + beta-D-Glucosyl crocetin <=> UDP + beta-D-Gentiobiosyl crocetin [EC 2.4.1.330]. Catalysed by beta-D-glucosyl crocetin beta-1,6-glucosyltransferase (UGT94E5, K21354).
3. beta-D-Gentiobiosyl crocetin => trans-Crocetin (beta-D-glucosyl) (beta-D-gentibiosyl) ester. Reaction R09759: UDP-glucose + beta-D-Gentiobiosyl crocetin <=> UDP + trans-Crocetin (beta-D-glucosyl) (beta-D-gentibiosyl) ester [EC 2.4.1.271]. Catalysed by crocetin glucosyltransferase (UGT75L6, UGTCs2, K21371).
4. From the product of step 1: beta-D-Glucosyl crocetin => Bis(beta-D-glucosyl) crocetin. Reaction R09758: UDP-glucose + beta-D-Glucosyl crocetin <=> UDP + Bis(beta-D-glucosyl) crocetin [EC 2.4.1.271]. Catalysed by crocetin glucosyltransferase (UGT75L6, UGTCs2, K21371).
5. Bis(beta-D-glucosyl) crocetin => trans-Crocetin (beta-D-glucosyl) (beta-D-gentibiosyl) ester. Reaction R10989: UDP-glucose + Bis(beta-D-glucosyl) crocetin <=> UDP + trans-Crocetin (beta-D-glucosyl) (beta-D-gentibiosyl) ester [EC 2.4.1.330]. Catalysed by beta-D-glucosyl crocetin beta-1,6-glucosyltransferase (UGT94E5, K21354).
6. trans-Crocetin (beta-D-glucosyl) (beta-D-gentibiosyl) ester => Crocin. Reaction R10990: UDP-glucose + trans-Crocetin (beta-D-glucosyl) (beta-D-gentibiosyl) ester <=> UDP + Crocin [EC 2.4.1.330]. Catalysed by beta-D-glucosyl crocetin beta-1,6-glucosyltransferase (UGT94E5, K21354).

## Further reactions
* (S)-2,3-Epoxysqualene => Dammarenediol-II. Reaction R09701: Dammarenediol-II <=> (S)-2,3-Epoxysqualene + H2O [EC 4.2.1.125]. Catalysed by dammarenediol II synthase (DDS, K15817).
* Dammarenediol-II => Protopanaxadiol. Reaction R10540: Dammarenediol-II + [Reduced NADPH---hemoprotein reductase] + Oxygen <=> Protopanaxadiol + [Oxidized NADPH---hemoprotein reductase] + H2O [EC 1.14.14.120, 1.14.13.183]. Catalysed by dammarenediol 12-hydroxylase (CYP716A47, PPDS, K20545).
* Protopanaxadiol => Protopanaxatriol. Reaction R10591: Protopanaxadiol + [Reduced NADPH---hemoprotein reductase] + Oxygen <=> Protopanaxatriol + [Oxidized NADPH---hemoprotein reductase] + H2O [EC 1.14.14.121, 1.14.13.184]. Catalysed by protopanaxadiol 6-hydroxylase (CYP716A53, K20546).
* Protopanaxatriol => Ginsenoside Rh1. Reaction R12388: UDP-glucose + Protopanaxatriol <=> UDP + Ginsenoside Rh1 [EC 2.4.1.367]. Catalysed by ginsenoside 6-O-glucosyltransferase (UGTPg100, K23524).
* Protopanaxatriol => Ginsenoside F1. Reaction R12995: UDP-glucose + Protopanaxatriol <=> UDP + Ginsenoside F1 [EC 2.4.1.366]. Catalysed by ginsenoside F1 6-O-glucosyltransferase (UGTPg101, K23523).
* Ginsenoside F1 => Ginsenoside Rg1. Reaction R12387: UDP-glucose + Ginsenoside F1 <=> UDP + Ginsenoside Rg1 [EC 2.4.1.366, 2.4.1.367]. Catalysed by ginsenoside F1 6-O-glucosyltransferase (UGTPg101, K23523); ginsenoside 6-O-glucosyltransferase (UGTPg100, K23524).
* Protopanaxadiol => Ginsenoside C-K. Reaction R12382: UDP-glucose + Protopanaxadiol <=> UDP + Ginsenoside C-K [EC 2.4.1.363]. Catalysed by ginsenoside 20-O-glucosyltransferase (UGTPg1, K23520).
* Ginsenoside C-K => Ginsenoside F2. Reaction R12384: UDP-glucose + Ginsenoside C-K <=> UDP + Ginsenoside F2 [EC 2.4.1.364]. Catalysed by protopanaxadiol-type ginsenoside 3-O-glucosyltransferase (UGT74AE2, K23521).
* Ginsenoside F2 => Ginsenoside Rd. Reaction R12386: UDP-glucose + Ginsenoside F2 <=> UDP + Ginsenoside Rd [EC 2.4.1.365]. Catalysed by protopanaxadiol-type ginsenoside-3-O-glucoside 2''-O-glucosyltransferase (UGT94Q2, K23522).
* Ginsenoside Rd => Ginsenoside Rb1. Reaction R10607: UDP-glucose + Ginsenoside Rd <=> UDP + Ginsenoside Rb1 [EC 2.4.1.314]. Enzyme: ginsenoside Rd glucosyltransferase.
* Protopanaxadiol => (20S)-Ginsenoside Rh2. Reaction R12383: UDP-glucose + Protopanaxadiol <=> UDP + (20S)-Ginsenoside Rh2 [EC 2.4.1.364]. Catalysed by protopanaxadiol-type ginsenoside 3-O-glucosyltransferase (UGT74AE2, K23521).
* (20S)-Ginsenoside Rh2 => Ginsenoside Rg3. Reaction R12385: UDP-glucose + (20S)-Ginsenoside Rh2 <=> UDP + Ginsenoside Rg3 [EC 2.4.1.365]. Catalysed by protopanaxadiol-type ginsenoside-3-O-glucoside 2''-O-glucosyltransferase (UGT94Q2, K23522).
* Quillaic acid 3-O-beta-D-galactosyl-1,2-beta-D-glucuronide => Quillaic acid 3-O-alpha-L-rhamnosyl-1,3-(beta-D-galactosyl-1,2)-beta-D-glucuronide. Reaction R13154: Quillaic acid 3-O-beta-D-galactosyl-1,2-beta-D-glucuronide + UDP-L-rhamnose <=> Quillaic acid 3-O-alpha-L-rhamnosyl-1,3-(beta-D-galactosyl-1,2)-beta-D-glucuronide + UDP [EC 2.4.1.-]. Catalysed by quillaic acid 3-O-Gal-1,2-GlcA alpha-1,3-rhamnosyltransferase (UGT73CX2, K26486).
* Reaction R13156: Quillaic acid 3-O-alpha-L-rhamnosyl-1,3-(beta-D-galactosyl-1,2)-beta-D-glucuronide <=> Quillaic acid 3-O-alpha-L-rhamnosyl-1,3-(beta-D-galactosyl-1,2)-beta-D-glucuronide-28-O-beta-D-fucoside. Catalysed by quillaic acid 3-O-Xyl/L-Rha-1,3-(Gal-1,2)-GlcA 28-O-glycosyltransferase (UGT74BX1, K26487); 4-keto-6-deoxyglucose 4-dehydrogenase (FucSyn, K26488).
* Quillaic acid 3-O-alpha-L-rhamnosyl-1,3-(beta-D-galactosyl-1,2)-beta-D-glucuronide-28-O-beta-D-fucoside => Quillaic acid 3-O-alpha-L-rhamnosyl-1,3-(beta-D-galactosyl-1,2)-beta-D-glucuronide-28-O-alpha-L-rhamnosyl-1,2-beta-D-fucoside. Reaction R13158: Quillaic acid 3-O-alpha-L-rhamnosyl-1,3-(beta-D-galactosyl-1,2)-beta-D-glucuronide-28-O-beta-D-fucoside + UDP-L-rhamnose <=> Quillaic acid 3-O-alpha-L-rhamnosyl-1,3-(beta-D-galactosyl-1,2)-beta-D-glucuronide-28-O-alpha-L-rhamnosyl-1,2-beta-D-fucoside + UDP [EC 2.4.1.-]. Catalysed by quillaic acid 3-O-Xyl/L-Rha-1,3-(Gal-1,2)-GlcA-28-O-Fuc alpha-1,2-rhamnosyltransferase (UGT91AR1, K26489).

Name of this pathway: Biosynthesis of various plant secondary metabolites
KEGG reference pathway map00999
Class: Metabolism > Biosynthesis of other secondary metabolites
